Recon3D: Transport, extracellular (part 5 of 22)
Organism: Homo sapiens
2851 reactions and 317 genes.

547. Y+Lat2 Utilized Transport
   Sodium [extracellular space] + L-Asparagine [extracellular space] + L-Leucine [cytosol] => Sodium [cytosol] + L-Asparagine [cytosol] + L-Leucine [extracellular space]
   Genes: SLC7A6
   Evidence: PMID 14770309, 14770310

548. Y+Lat2 Utilized Transport
   Sodium [extracellular space] + L-Asparagine [cytosol] + L-Proline [extracellular space] => Sodium [cytosol] + L-Asparagine [extracellular space] + L-Proline [cytosol]
   Genes: SLC7A6
   Evidence: PMID 14770309, 14770310

549. Y+Lat2 Utilized Transport
   Sodium [extracellular space] + L-Asparagine [extracellular space] + L-Proline [cytosol] => Sodium [cytosol] + L-Asparagine [cytosol] + L-Proline [extracellular space]
   Genes: SLC7A6
   Evidence: PMID 14770309, 14770310

550. Y+Lat2 Utilized Transport
   Sodium [extracellular space] + L-Asparagine [cytosol] + L-Valine [extracellular space] => Sodium [cytosol] + L-Asparagine [extracellular space] + L-Valine [cytosol]
   Genes: SLC7A6
   Evidence: PMID 14770309, 14770310

551. Y+Lat2 Utilized Transport
   Sodium [extracellular space] + L-Asparagine [extracellular space] + L-Valine [cytosol] => Sodium [cytosol] + L-Asparagine [cytosol] + L-Valine [extracellular space]
   Genes: SLC7A6
   Evidence: PMID 14770309, 14770310

552. Y+Lat2 Utilized Transport
   Sodium [extracellular space] + L-Asparagine [cytosol] + L-Homoserine [extracellular space] => Sodium [cytosol] + L-Asparagine [extracellular space] + L-Homoserine [cytosol]
   Genes: SLC7A6
   Evidence: PMID 14770309, 14770310

553. Y+Lat2 Utilized Transport
   Sodium [extracellular space] + L-Asparagine [extracellular space] + L-Homoserine [cytosol] => Sodium [cytosol] + L-Asparagine [cytosol] + L-Homoserine [extracellular space]
   Genes: SLC7A6
   Evidence: PMID 14770309, 14770310

554. Y+Lat2 Utilized Transport
   Sodium [extracellular space] + L-Asparagine [cytosol] + L-Isoleucine [extracellular space] => Sodium [cytosol] + L-Asparagine [extracellular space] + L-Isoleucine [cytosol]
   Genes: SLC7A6
   Evidence: PMID 14770309, 14770310

555. Y+Lat2 Utilized Transport
   Sodium [extracellular space] + L-Asparagine [extracellular space] + L-Isoleucine [cytosol] => Sodium [cytosol] + L-Asparagine [cytosol] + L-Isoleucine [extracellular space]
   Genes: SLC7A6
   Evidence: PMID 14770309, 14770310

556. Amino Acid-Polyamine-Organocation (Apc) Tcdb:2.A.3.8.15
   L-Asparagine [cytosol] + L-Lysine [extracellular space] => L-Asparagine [extracellular space] + L-Lysine [cytosol]
   Genes: SLC7A9
   Evidence: PMID 14770309, 14770310

557. Y+Lat2 Utilized Transport
   Sodium [extracellular space] + L-Asparagine [extracellular space] + L-Lysine [cytosol] => Sodium [cytosol] + L-Asparagine [cytosol] + L-Lysine [extracellular space]
   Genes: SLC7A6
   Evidence: PMID 14770309, 14770310

558. Amino Acid-Polyamine-Organocation (Apc) Tcdb:2.A.3.8.15
   L-Asparagine [cytosol] + Ornithine [extracellular space] => Ornithine [cytosol] + L-Asparagine [extracellular space]
   Genes: SLC7A9
   Evidence: PMID 14770309, 14770310

559. Y+Lat2 Utilized Transport
   Sodium [extracellular space] + Ornithine [cytosol] + L-Asparagine [extracellular space] => Sodium [cytosol] + L-Asparagine [cytosol] + Ornithine [extracellular space]
   Genes: SLC7A6
   Evidence: PMID 14770309, 14770310

560. Amino Acid-Polyamine-Organocation (Apc) Tcdb:2.A.3.8.15
   L-Asparagine [cytosol] + L-Histidine [extracellular space] => L-Asparagine [extracellular space] + L-Histidine [cytosol]
   Genes: SLC7A9
   Evidence: PMID 14770309, 14770310

561. Y+Lat2 Utilized Transport
   Sodium [extracellular space] + L-Asparagine [extracellular space] + L-Histidine [cytosol] => Sodium [cytosol] + L-Asparagine [cytosol] + L-Histidine [extracellular space]
   Genes: SLC7A6
   Evidence: PMID 14770309, 14770310

562. Amino Acid-Polyamine-Organocation (Apc) Tcdb:2.A.3.8.15
   L-Asparagine [cytosol] + L-Citrulline [extracellular space] => L-Asparagine [extracellular space] + L-Citrulline [cytosol]
   Genes: SLC7A9
   Evidence: PMID 14770309, 14770310

563. Y+Lat2 Utilized Transport
   Sodium [extracellular space] + L-Asparagine [extracellular space] + L-Citrulline [cytosol] => Sodium [cytosol] + L-Asparagine [cytosol] + L-Citrulline [extracellular space]
   Genes: SLC7A6
   Evidence: PMID 14770309, 14770310

564. Major Facilitator (Mfs) Tcdb:2.A.1.44.1
   L-Asparagine [extracellular space] <=> L-Asparagine [cytosol]
   Genes: SLC43A1
   Evidence: PMID 10049700, 10574970, 11389679, 11557028, 11564694, 12824232, 12930836, 14574404, 16288981, 911815

565. Y+Lat2 Utilized Transport
   L-Citrulline [cytosol] + L-Histidine [extracellular space] <=> L-Histidine [cytosol] + L-Citrulline [extracellular space]
   Genes: SLC7A6
   Evidence: PMID 14770309, 14770310

566. Amino Acid-Polyamine-Organocation (Apc) Tcdb:2.A.3.8.15
   Glycine [cytosol] + L-Citrulline [extracellular space] => Glycine [extracellular space] + L-Citrulline [cytosol]
   Genes: SLC7A9
   Evidence: PMID 14770309, 14770310

567. Y+Lat2 Utilized Transport
   Sodium [extracellular space] + Glycine [extracellular space] + L-Citrulline [cytosol] => Sodium [cytosol] + Glycine [cytosol] + L-Citrulline [extracellular space]
   Genes: SLC7A6
   Evidence: PMID 14770309, 14770310

568. Amino Acid-Polyamine-Organocation (Apc) Tcdb:2.A.3.8.15
   L-Glutamine [cytosol] + L-Citrulline [extracellular space] => L-Glutamine [extracellular space] + L-Citrulline [cytosol]
   Genes: SLC7A9
   Evidence: PMID 14770309, 14770310

569. Y+Lat2 Utilized Transport
   Sodium [extracellular space] + L-Glutamine [extracellular space] + L-Citrulline [cytosol] => Sodium [cytosol] + L-Glutamine [cytosol] + L-Citrulline [extracellular space]
   Genes: SLC7A6
   Evidence: PMID 14770309, 14770310

570. Amino Acid-Polyamine-Organocation (Apc) Tcdb:2.A.3.8.15
   L-Serine [cytosol] + L-Citrulline [extracellular space] => L-Serine [extracellular space] + L-Citrulline [cytosol]
   Genes: SLC7A9
   Evidence: PMID 14770309, 14770310

571. Y+Lat2 Utilized Transport
   Sodium [extracellular space] + L-Serine [extracellular space] + L-Citrulline [cytosol] => Sodium [cytosol] + L-Serine [cytosol] + L-Citrulline [extracellular space]
   Genes: SLC7A6
   Evidence: PMID 14770309, 14770310

572. Amino Acid-Polyamine-Organocation (Apc) Tcdb:2.A.3.8.15
   L-Methionine [cytosol] + L-Citrulline [extracellular space] => L-Citrulline [cytosol] + L-Methionine [extracellular space]
   Genes: SLC7A9
   Evidence: PMID 14770309, 14770310

573. Y+Lat2 Utilized Transport
   Sodium [extracellular space] + L-Citrulline [cytosol] + L-Methionine [extracellular space] => Sodium [cytosol] + L-Methionine [cytosol] + L-Citrulline [extracellular space]
   Genes: SLC7A6
   Evidence: PMID 14770309, 14770310

574. Amino Acid-Polyamine-Organocation (Apc) Tcdb:2.A.3.8.15
   L-Tryptophan [cytosol] + L-Citrulline [extracellular space] => L-Citrulline [cytosol] + L-Tryptophan [extracellular space]
   Genes: SLC7A9
   Evidence: PMID 14770309, 14770310

575. Y+Lat2 Utilized Transport
   Sodium [extracellular space] + L-Citrulline [cytosol] + L-Tryptophan [extracellular space] => Sodium [cytosol] + L-Tryptophan [cytosol] + L-Citrulline [extracellular space]
   Genes: SLC7A6
   Evidence: PMID 14770309, 14770310

576. Amino Acid-Polyamine-Organocation (Apc) Tcdb:2.A.3.8.15
   L-Phenylalanine [cytosol] + L-Citrulline [extracellular space] => L-Citrulline [cytosol] + L-Phenylalanine [extracellular space]
   Genes: SLC7A9
   Evidence: PMID 14770309, 14770310

577. Y+Lat2 Utilized Transport
   Sodium [extracellular space] + L-Citrulline [cytosol] + L-Phenylalanine [extracellular space] => Sodium [cytosol] + L-Phenylalanine [cytosol] + L-Citrulline [extracellular space]
   Genes: SLC7A6
   Evidence: PMID 14770309, 14770310

578. Amino Acid-Polyamine-Organocation (Apc) Tcdb:2.A.3.8.15
   L-Tyrosine [cytosol] + L-Citrulline [extracellular space] => L-Citrulline [cytosol] + L-Tyrosine [extracellular space]
   Genes: SLC7A9
   Evidence: PMID 14770309, 14770310

579. Y+Lat2 Utilized Transport
   Sodium [extracellular space] + L-Citrulline [cytosol] + L-Tyrosine [extracellular space] => Sodium [cytosol] + L-Tyrosine [cytosol] + L-Citrulline [extracellular space]
   Genes: SLC7A6
   Evidence: PMID 14770309, 14770310

580. Amino Acid-Polyamine-Organocation (Apc) Tcdb:2.A.3.8.15
   L-Cysteine [cytosol] + L-Citrulline [extracellular space] => L-Cysteine [extracellular space] + L-Citrulline [cytosol]
   Genes: SLC7A9
   Evidence: PMID 14770309, 14770310

581. Y+Lat2 Utilized Transport
   Sodium [extracellular space] + L-Cysteine [extracellular space] + L-Citrulline [cytosol] => Sodium [cytosol] + L-Cysteine [cytosol] + L-Citrulline [extracellular space]
   Genes: SLC7A6
   Evidence: PMID 14770309, 14770310

582. Amino Acid-Polyamine-Organocation (Apc) Tcdb:2.A.3.8.15
   L-Leucine [cytosol] + L-Citrulline [extracellular space] => L-Citrulline [cytosol] + L-Leucine [extracellular space]
   Genes: SLC7A9
   Evidence: PMID 14770309, 14770310

583. Y+Lat2 Utilized Transport
   Sodium [extracellular space] + L-Citrulline [cytosol] + L-Leucine [extracellular space] => Sodium [cytosol] + L-Leucine [cytosol] + L-Citrulline [extracellular space]
   Genes: SLC7A6
   Evidence: PMID 14770309, 14770310

584. Amino Acid-Polyamine-Organocation (Apc) Tcdb:2.A.3.8.15
   L-Proline [cytosol] + L-Citrulline [extracellular space] => L-Citrulline [cytosol] + L-Proline [extracellular space]
   Genes: SLC7A9
   Evidence: PMID 14770309, 14770310

585. Y+Lat2 Utilized Transport
   Sodium [extracellular space] + L-Citrulline [cytosol] + L-Proline [extracellular space] => Sodium [cytosol] + L-Proline [cytosol] + L-Citrulline [extracellular space]
   Genes: SLC7A6
   Evidence: PMID 14770309, 14770310

586. Amino Acid-Polyamine-Organocation (Apc) Tcdb:2.A.3.8.15
   L-Valine [cytosol] + L-Citrulline [extracellular space] => L-Citrulline [cytosol] + L-Valine [extracellular space]
   Genes: SLC7A9
   Evidence: PMID 14770309, 14770310

587. Y+Lat2 Utilized Transport
   Sodium [extracellular space] + L-Citrulline [cytosol] + L-Valine [extracellular space] => Sodium [cytosol] + L-Valine [cytosol] + L-Citrulline [extracellular space]
   Genes: SLC7A6
   Evidence: PMID 14770309, 14770310

588. Amino Acid-Polyamine-Organocation (Apc) Tcdb:2.A.3.8.15
   L-Threonine [cytosol] + L-Citrulline [extracellular space] => L-Threonine [extracellular space] + L-Citrulline [cytosol]
   Genes: SLC7A9
   Evidence: PMID 14770309, 14770310

589. Y+Lat2 Utilized Transport
   Sodium [extracellular space] + L-Threonine [extracellular space] + L-Citrulline [cytosol] => Sodium [cytosol] + L-Threonine [cytosol] + L-Citrulline [extracellular space]
   Genes: SLC7A6
   Evidence: PMID 14770309, 14770310

590. Amino Acid-Polyamine-Organocation (Apc) Tcdb:2.A.3.8.15
   L-Homoserine [cytosol] + L-Citrulline [extracellular space] => L-Citrulline [cytosol] + L-Homoserine [extracellular space]
   Genes: SLC7A9
   Evidence: PMID 14770309, 14770310

591. Y+Lat2 Utilized Transport
   Sodium [extracellular space] + L-Citrulline [cytosol] + L-Homoserine [extracellular space] => Sodium [cytosol] + L-Homoserine [cytosol] + L-Citrulline [extracellular space]
   Genes: SLC7A6
   Evidence: PMID 14770309, 14770310

592. Amino Acid-Polyamine-Organocation (Apc) Tcdb:2.A.3.8.15
   L-Isoleucine [cytosol] + L-Citrulline [extracellular space] => L-Citrulline [cytosol] + L-Isoleucine [extracellular space]
   Genes: SLC7A9
   Evidence: PMID 14770309, 14770310

593. Y+Lat2 Utilized Transport
   Sodium [extracellular space] + L-Citrulline [cytosol] + L-Isoleucine [extracellular space] => Sodium [cytosol] + L-Isoleucine [cytosol] + L-Citrulline [extracellular space]
   Genes: SLC7A6
   Evidence: PMID 14770309, 14770310

594. Transport of Citrate
   L-Citrulline [extracellular space] <=> L-Citrulline [cytosol]

595. Transport of L-Isoleucine  via Diffusion
   L-Isoleucine [extracellular space] <=> L-Isoleucine [cytosol]
   Genes: SLC43A1 or SLC43A2
   Evidence: PMID 12930836, 14624363, 15659399

596. Amino Acid-Polyamine-Organocation (Apc) Tcdb:2.A.3.8.1
   Glycine [extracellular space] + L-Isoleucine [cytosol] <=> Glycine [cytosol] + L-Isoleucine [extracellular space]
   Genes: SLC7A5
   Evidence: PMID 14770309, 14770310

597. L-Cysteine/Glycine Reversible Exchanger
   L-Cysteine [cytosol] + Glycine [extracellular space] <=> L-Cysteine [extracellular space] + Glycine [cytosol]
   Genes: (SLC3A2 and SLC7A8) or (SLC3A2 and SLC7A8) or (SLC7A10 and SLC3A2)
   Evidence: PMID 10734121, 10863037, 14770310
   Note: Merged CYSGLYexR and CYSGLYex - (May 2011) IT

598. L-Cysteine/L-Glutamine Na-Dependent Exchange (Cys-L In)
   Sodium [extracellular space] + L-Cysteine [extracellular space] + L-Glutamine [cytosol] => Sodium [cytosol] + L-Cysteine [cytosol] + L-Glutamine [extracellular space]
   Genes: SLC1A5
   Evidence: PMID 14530974
   Note: SAB  see Kanai and Hediger 2004 (2003), PMID 14530974

599. Transport of L-Cysteine  via Diffusion
   L-Cysteine [extracellular space] <=> L-Cysteine [cytosol]
   Genes: SLC43A2
   Evidence: PMID 14624363, 15659399

600. L-Cysteine/L-Glutamine Na-Dependent Exchange (Gln-L In)
   Sodium [extracellular space] + L-Cysteine [cytosol] + L-Glutamine [extracellular space] => Sodium [cytosol] + L-Cysteine [extracellular space] + L-Glutamine [cytosol]
   Genes: SLC1A5
   Evidence: PMID 14530974
   Note: SAB  see Kanai and Hediger 2004 (2003), PMID 14530974

601. L-Serine/L-Cysteine Na-Dependent Exchange (Cys-L In)
   Sodium [extracellular space] + L-Cysteine [extracellular space] + L-Serine [cytosol] => Sodium [cytosol] + L-Cysteine [cytosol] + L-Serine [extracellular space]
   Genes: SLC1A4 or SLC1A5
   Evidence: PMID 14530974
   Note: SAB  see Kanai and Hediger 2004 (2003), PMID 14530974

602. L-Serine/L-Cysteine Na-Dependent Exchange (Ser-L In)
   Sodium [extracellular space] + L-Cysteine [cytosol] + L-Serine [extracellular space] => Sodium [cytosol] + L-Cysteine [extracellular space] + L-Serine [cytosol]
   Genes: SLC1A4 or SLC1A5
   Evidence: PMID 14530974
   Note: SAB  see Kanai and Hediger 2004 (2003), PMID 14530974

603. Transport of L-Cysteine   via Sodium Symport, Reversible
   Sodium [extracellular space] + L-Cysteine [extracellular space] => Sodium [cytosol] + L-Cysteine [cytosol]
   Genes: SLC6A14 or SLC38A2 or (SLC6A19 and CLTRN) or (SLC6A19 and ACE2)
   Evidence: PMID 11133652, 12719981

604. L-Cysteine/L-Threonine Na-Dependent Exchange (Thr-L In)
   Sodium [extracellular space] + L-Cysteine [cytosol] + L-Threonine [extracellular space] => Sodium [cytosol] + L-Cysteine [extracellular space] + L-Threonine [cytosol]
   Genes: SLC1A4 or SLC1A5
   Evidence: PMID 14530974
   Note: SAB  see Kanai and Hediger 2004 (2003), PMID 14530974

605. L-Cysteine/L-Threonine Na-Dependent Exchange (Cys-L In)
   Sodium [extracellular space] + L-Cysteine [extracellular space] + L-Threonine [cytosol] => Sodium [cytosol] + L-Cysteine [cytosol] + L-Threonine [extracellular space]
   Genes: SLC1A4 or SLC1A5
   Evidence: PMID 14530974
   Note: SAB  see Kanai and Hediger 2004 (2003), PMID 14530974

606. Amino Acid-Polyamine-Organocation (Apc) Tcdb:2.A.3.8.1
   L-Cysteine [cytosol] + L-Serine [extracellular space] <=> L-Cysteine [extracellular space] + L-Serine [cytosol]
   Genes: SLC7A5
   Evidence: PMID 14770309, 14770310

607. Amino Acid-Polyamine-Organocation (Apc) Tcdb:2.A.3.8.1
   L-Cysteine [cytosol] + L-Methionine [extracellular space] <=> L-Cysteine [extracellular space] + L-Methionine [cytosol]
   Genes: SLC7A5
   Evidence: PMID 14770309, 14770310

608. Amino Acid-Polyamine-Organocation (Apc) Tcdb:2.A.3.8.1
   L-Cysteine [cytosol] + L-Tryptophan [extracellular space] <=> L-Cysteine [extracellular space] + L-Tryptophan [cytosol]
   Genes: SLC7A5
   Evidence: PMID 14770309, 14770310

609. Amino Acid-Polyamine-Organocation (Apc) Tcdb:2.A.3.8.1
   L-Cysteine [cytosol] + L-Phenylalanine [extracellular space] <=> L-Cysteine [extracellular space] + L-Phenylalanine [cytosol]
   Genes: SLC7A5
   Evidence: PMID 14770309, 14770310

610. Amino Acid-Polyamine-Organocation (Apc) Tcdb:2.A.3.8.1
   L-Cysteine [cytosol] + L-Tyrosine [extracellular space] <=> L-Cysteine [extracellular space] + L-Tyrosine [cytosol]
   Genes: SLC7A5
   Evidence: PMID 14770309, 14770310

611. Amino Acid-Polyamine-Organocation (Apc) Tcdb:2.A.3.8.1
   L-Cysteine [extracellular space] + L-Leucine [cytosol] <=> L-Cysteine [cytosol] + L-Leucine [extracellular space]
   Genes: SLC7A5
   Evidence: PMID 14770309, 14770310

612. Amino Acid-Polyamine-Organocation (Apc) Tcdb:2.A.3.8.1
   L-Cysteine [extracellular space] + L-Proline [cytosol] <=> L-Cysteine [cytosol] + L-Proline [extracellular space]
   Genes: SLC7A5
   Evidence: PMID 14770309, 14770310

613. Amino Acid-Polyamine-Organocation (Apc) Tcdb:2.A.3.8.1
   L-Cysteine [extracellular space] + L-Valine [cytosol] <=> L-Cysteine [cytosol] + L-Valine [extracellular space]
   Genes: SLC7A5
   Evidence: PMID 14770309, 14770310

614. Amino Acid-Polyamine-Organocation (Apc) Tcdb:2.A.3.8.1
   L-Cysteine [extracellular space] + L-Threonine [cytosol] <=> L-Cysteine [cytosol] + L-Threonine [extracellular space]
   Genes: SLC7A5
   Evidence: PMID 14770309, 14770310

615. Amino Acid-Polyamine-Organocation (Apc) Tcdb:2.A.3.8.1
   L-Cysteine [extracellular space] + L-Homoserine [cytosol] <=> L-Cysteine [cytosol] + L-Homoserine [extracellular space]
   Genes: SLC7A5
   Evidence: PMID 14770309, 14770310

616. Amino Acid-Polyamine-Organocation (Apc) Tcdb:2.A.3.8.1
   L-Cysteine [extracellular space] + L-Isoleucine [cytosol] <=> L-Cysteine [cytosol] + L-Isoleucine [extracellular space]
   Genes: SLC7A5
   Evidence: PMID 14770309, 14770310

617. Y+Lat2 Utilized Transport
   Sodium [extracellular space] + L-Cysteine [cytosol] + Glycine [extracellular space] => Sodium [cytosol] + L-Cysteine [extracellular space] + Glycine [cytosol]
   Genes: SLC7A6
   Evidence: PMID 14770309, 14770310

618. Y+Lat2 Utilized Transport
   Sodium [extracellular space] + L-Cysteine [extracellular space] + Glycine [cytosol] => Sodium [cytosol] + L-Cysteine [cytosol] + Glycine [extracellular space]
   Genes: SLC7A6
   Evidence: PMID 14770309, 14770310

619. Y+Lat2 Utilized Transport
   Sodium [extracellular space] + L-Cysteine [cytosol] + L-Methionine [extracellular space] => Sodium [cytosol] + L-Cysteine [extracellular space] + L-Methionine [cytosol]
   Genes: SLC7A6
   Evidence: PMID 14770309, 14770310

620. Y+Lat2 Utilized Transport
   Sodium [extracellular space] + L-Cysteine [extracellular space] + L-Methionine [cytosol] => Sodium [cytosol] + L-Cysteine [cytosol] + L-Methionine [extracellular space]
   Genes: SLC7A6
   Evidence: PMID 14770309, 14770310

621. Y+Lat2 Utilized Transport
   Sodium [extracellular space] + L-Cysteine [cytosol] + L-Tryptophan [extracellular space] => Sodium [cytosol] + L-Cysteine [extracellular space] + L-Tryptophan [cytosol]
   Genes: SLC7A6
   Evidence: PMID 14770309, 14770310

622. Y+Lat2 Utilized Transport
   Sodium [extracellular space] + L-Cysteine [extracellular space] + L-Tryptophan [cytosol] => Sodium [cytosol] + L-Cysteine [cytosol] + L-Tryptophan [extracellular space]
   Genes: SLC7A6
   Evidence: PMID 14770309, 14770310

623. Y+Lat2 Utilized Transport
   Sodium [extracellular space] + L-Cysteine [cytosol] + L-Phenylalanine [extracellular space] => Sodium [cytosol] + L-Cysteine [extracellular space] + L-Phenylalanine [cytosol]
   Genes: SLC7A6
   Evidence: PMID 14770309, 14770310

624. Y+Lat2 Utilized Transport
   Sodium [extracellular space] + L-Cysteine [extracellular space] + L-Phenylalanine [cytosol] => Sodium [cytosol] + L-Cysteine [cytosol] + L-Phenylalanine [extracellular space]
   Genes: SLC7A6
   Evidence: PMID 14770309, 14770310

625. Y+Lat2 Utilized Transport
   Sodium [extracellular space] + L-Cysteine [cytosol] + L-Tyrosine [extracellular space] => Sodium [cytosol] + L-Cysteine [extracellular space] + L-Tyrosine [cytosol]
   Genes: SLC7A6
   Evidence: PMID 14770309, 14770310

626. Y+Lat2 Utilized Transport
   Sodium [extracellular space] + L-Cysteine [extracellular space] + L-Tyrosine [cytosol] => Sodium [cytosol] + L-Cysteine [cytosol] + L-Tyrosine [extracellular space]
   Genes: SLC7A6
   Evidence: PMID 14770309, 14770310

627. Y+Lat2 Utilized Transport
   Sodium [extracellular space] + L-Cysteine [cytosol] + L-Leucine [extracellular space] => Sodium [cytosol] + L-Cysteine [extracellular space] + L-Leucine [cytosol]
   Genes: SLC7A6
   Evidence: PMID 14770309, 14770310

628. Y+Lat2 Utilized Transport
   Sodium [extracellular space] + L-Cysteine [extracellular space] + L-Leucine [cytosol] => Sodium [cytosol] + L-Cysteine [cytosol] + L-Leucine [extracellular space]
   Genes: SLC7A6
   Evidence: PMID 14770309, 14770310

629. Y+Lat2 Utilized Transport
   Sodium [extracellular space] + L-Cysteine [cytosol] + L-Proline [extracellular space] => Sodium [cytosol] + L-Cysteine [extracellular space] + L-Proline [cytosol]
   Genes: SLC7A6
   Evidence: PMID 14770309, 14770310

630. Y+Lat2 Utilized Transport
   Sodium [extracellular space] + L-Cysteine [extracellular space] + L-Proline [cytosol] => Sodium [cytosol] + L-Cysteine [cytosol] + L-Proline [extracellular space]
   Genes: SLC7A6
   Evidence: PMID 14770309, 14770310

631. Y+Lat2 Utilized Transport
   Sodium [extracellular space] + L-Cysteine [cytosol] + L-Valine [extracellular space] => Sodium [cytosol] + L-Cysteine [extracellular space] + L-Valine [cytosol]
   Genes: SLC7A6
   Evidence: PMID 14770309, 14770310

632. Y+Lat2 Utilized Transport
   Sodium [extracellular space] + L-Cysteine [extracellular space] + L-Valine [cytosol] => Sodium [cytosol] + L-Cysteine [cytosol] + L-Valine [extracellular space]
   Genes: SLC7A6
   Evidence: PMID 14770309, 14770310

633. Y+Lat2 Utilized Transport
   Sodium [extracellular space] + L-Cysteine [cytosol] + L-Homoserine [extracellular space] => Sodium [cytosol] + L-Cysteine [extracellular space] + L-Homoserine [cytosol]
   Genes: SLC7A6
   Evidence: PMID 14770309, 14770310

634. Y+Lat2 Utilized Transport
   Sodium [extracellular space] + L-Cysteine [extracellular space] + L-Homoserine [cytosol] => Sodium [cytosol] + L-Cysteine [cytosol] + L-Homoserine [extracellular space]
   Genes: SLC7A6
   Evidence: PMID 14770309, 14770310

635. Y+Lat2 Utilized Transport
   Sodium [extracellular space] + L-Cysteine [cytosol] + L-Isoleucine [extracellular space] => Sodium [cytosol] + L-Cysteine [extracellular space] + L-Isoleucine [cytosol]
   Genes: SLC7A6
   Evidence: PMID 14770309, 14770310

636. Y+Lat2 Utilized Transport
   Sodium [extracellular space] + L-Cysteine [extracellular space] + L-Isoleucine [cytosol] => Sodium [cytosol] + L-Cysteine [cytosol] + L-Isoleucine [extracellular space]
   Genes: SLC7A6
   Evidence: PMID 14770309, 14770310

637. Amino Acid-Polyamine-Organocation (Apc) Tcdb:2.A.3.8.15
   L-Cysteine [cytosol] + L-Lysine [extracellular space] => L-Cysteine [extracellular space] + L-Lysine [cytosol]
   Genes: SLC7A9
   Evidence: PMID 14770309, 14770310

638. Y+Lat2 Utilized Transport
   Sodium [extracellular space] + L-Cysteine [extracellular space] + L-Lysine [cytosol] => Sodium [cytosol] + L-Cysteine [cytosol] + L-Lysine [extracellular space]
   Genes: SLC7A6
   Evidence: PMID 14770309, 14770310

639. Amino Acid-Polyamine-Organocation (Apc) Tcdb:2.A.3.8.15
   L-Cysteine [cytosol] + Ornithine [extracellular space] => Ornithine [cytosol] + L-Cysteine [extracellular space]
   Genes: SLC7A9
   Evidence: PMID 14770309, 14770310

640. Y+Lat2 Utilized Transport
   Sodium [extracellular space] + Ornithine [cytosol] + L-Cysteine [extracellular space] => Sodium [cytosol] + L-Cysteine [cytosol] + Ornithine [extracellular space]
   Genes: SLC7A6
   Evidence: PMID 14770309, 14770310

641. Amino Acid-Polyamine-Organocation (Apc) Tcdb:2.A.3.8.15
   L-Cysteine [cytosol] + L-Histidine [extracellular space] => L-Cysteine [extracellular space] + L-Histidine [cytosol]
   Genes: SLC7A9
   Evidence: PMID 14770309, 14770310

642. Y+Lat2 Utilized Transport
   Sodium [extracellular space] + L-Cysteine [extracellular space] + L-Histidine [cytosol] => Sodium [cytosol] + L-Cysteine [cytosol] + L-Histidine [extracellular space]
   Genes: SLC7A6
   Evidence: PMID 14770309, 14770310

643. Transport of L-Cysteine with Symport of Sodium And Antiport of Proton by Snat5 Transporter
   H+ [cytosol] + Sodium [extracellular space] + L-Cysteine [extracellular space] <=> H+ [extracellular space] + Sodium [cytosol] + L-Cysteine [cytosol]
   Genes: SLC38A5
   Evidence: PMID 12845534, 18195088
   Note: SNAT5 performs both symport with sodium and antiport with proton, for the net transport of neutral amino acid into the cell. Cellular localization has been reported in stomach, brain, liver, lung, small intestine, spleen, colon and kidney. (PMID: 12845534)

644. L-Histidine Transport in via Sodium Symport
   Sodium [extracellular space] + L-Histidine [extracellular space] => Sodium [cytosol] + L-Histidine [cytosol]
   Genes: SLC6A14 or SLC38A2
   Evidence: PMID 10747860, 10930503

645. Histidine Transport (Na, H Coupled)
   H+ [cytosol] + 2 Sodium [extracellular space] + L-Histidine [extracellular space] <=> H+ [extracellular space] + 2 Sodium [cytosol] + L-Histidine [cytosol]
   Genes: SLC38A3
   Evidence: PMID 10823827, 12845534
   Note: SAB based om PMID 10823827

646. Y+Lat2 Utilized Transport
   L-Lysine [extracellular space] + L-Histidine [cytosol] <=> L-Lysine [cytosol] + L-Histidine [extracellular space]
   Genes: SLC7A6
   Evidence: PMID 14770309, 14770310

647. L-Histidine Transport via Diffusion (Extracellular to Cytosol)
   L-Histidine [extracellular space] => L-Histidine [cytosol]
   Genes: SLC38A4
   Evidence: PMID 11342143, 11414754

648. Y+Lat2 Utilized Transport
   L-Histidine [cytosol] + Ornithine [extracellular space] <=> Ornithine [cytosol] + L-Histidine [extracellular space]
   Genes: SLC7A6
   Evidence: PMID 14770309, 14770310

649. Amino Acid-Polyamine-Organocation (Apc) Tcdb:2.A.3.8.15
   Glycine [cytosol] + L-Histidine [extracellular space] => Glycine [extracellular space] + L-Histidine [cytosol]
   Genes: SLC7A9
   Evidence: PMID 14770309, 14770310

650. Transport of Glycine  via Sodium Symport
   Sodium [extracellular space] + Glycine [extracellular space] => Sodium [cytosol] + Glycine [cytosol]
   Genes: SLC38A1 or SLC6A14 or SLC38A2 or SLC38A4 or (SLC6A19 and CLTRN) or (SLC6A19 and ACE2)
   Evidence: PMID 10747860, 10891391, 10930503, 11325958, 11342143, 11414754
   Note: SAB irreversible

651. Secretion of Glycine  via Secretory Vesicle (ATP Driven)
   H2O [cytosol] + ATP [cytosol] + Glycine [cytosol] => H+ [cytosol] + ADP [cytosol] + Orthophosphate [cytosol] + Glycine [extracellular space]
   Genes: SLC32A1
   Evidence: PMID 12750892, 15383652
   Note: SAB This reaction represents the ATP driven secretion of glu from the cell.  It leaves out the vesicle because a compartment is not available for that. ATP demand is not known for sure stoichiometrically, but 1:1 H coupling ratio is assumed, which could translate to 3 gly/ATP.

652. D-Serine/Glycine Reversible Antiport
   Glycine [cytosol] + D-Serine [extracellular space] <=> Glycine [extracellular space] + D-Serine [cytosol]
   Genes: SLC7A10 and SLC3A2
   Evidence: PMID 10734121, 10863037, 14770310

653. L-Serine/Glycine Reversible Antiport
   Glycine [cytosol] + L-Serine [extracellular space] <=> Glycine [extracellular space] + L-Serine [cytosol]
   Genes: SLC7A10 and SLC3A2
   Evidence: PMID 10734121, 10863037, 14770310

654. L-Threonine/Glycine Reversible Antiport
   Glycine [cytosol] + L-Threonine [extracellular space] <=> Glycine [extracellular space] + L-Threonine [cytosol]
   Genes: SLC7A10 and SLC3A2
   Evidence: PMID 10734121, 10863037, 14770310

655. Amino Acid-Polyamine-Organocation (Apc) Tcdb:2.A.3.8.1
   L-Glutamine [cytosol] + Glycine [extracellular space] <=> L-Glutamine [extracellular space] + Glycine [cytosol]
   Genes: SLC7A5
   Evidence: PMID 14770309, 14770310

656. L-Serine/L-Glutamine Na-Dependent Exchange (Gln-L In)
   Sodium [extracellular space] + L-Glutamine [extracellular space] + L-Serine [cytosol] => Sodium [cytosol] + L-Glutamine [cytosol] + L-Serine [extracellular space]
   Genes: SLC1A5
   Evidence: PMID 14530974
   Note: SAB  see Kanai and Hediger 2004 (2003), PMID 14530974

657. Glutamine Transport (Na, H Coupled)
   H+ [cytosol] + 2 Sodium [extracellular space] + L-Glutamine [extracellular space] <=> H+ [extracellular space] + 2 Sodium [cytosol] + L-Glutamine [cytosol]
   Genes: SLC38A5 or SLC38A3
   Evidence: PMID 10823827, 12845534
   Note: SAB based om PMID 10823827

658. D-Serine/Glutamine Reversible Antiport
   L-Glutamine [cytosol] + D-Serine [extracellular space] <=> L-Glutamine [extracellular space] + D-Serine [cytosol]
   Genes: SLC7A10 and SLC3A2
   Evidence: PMID 10734121, 10863037, 14770310

659. L-Threonine/L-Glutamine Na-Dependent Exchange (Gln-L In)
   Sodium [extracellular space] + L-Glutamine [extracellular space] + L-Threonine [cytosol] => Sodium [cytosol] + L-Glutamine [cytosol] + L-Threonine [extracellular space]
   Genes: SLC1A5
   Evidence: PMID 14530974
   Note: SAB  see Kanai and Hediger 2004 (2003), PMID 14530974

660. L-Serine/Glutamine Reversible Antiport
   L-Glutamine [cytosol] + L-Serine [extracellular space] <=> L-Glutamine [extracellular space] + L-Serine [cytosol]
   Genes: SLC7A10 and SLC3A2
   Evidence: PMID 10734121, 10863037, 14770310

661. L-Threonine/Glycine Reversible Antiport
   L-Glutamine [cytosol] + L-Threonine [extracellular space] <=> L-Glutamine [extracellular space] + L-Threonine [cytosol]
   Genes: SLC7A10 and SLC3A2
   Evidence: PMID 10734121, 10863037, 14770310

662. Amino Acid-Polyamine-Organocation (Apc) Tcdb:2.A.3.8.1
   L-Glutamine [extracellular space] + L-Methionine [cytosol] <=> L-Glutamine [cytosol] + L-Methionine [extracellular space]
   Genes: SLC7A5
   Evidence: PMID 14770309, 14770310

663. L-Serine/L-Glutamine Na-Dependent Exchange (Ser-L In)
   Sodium [extracellular space] + L-Glutamine [cytosol] + L-Serine [extracellular space] => Sodium [cytosol] + L-Glutamine [extracellular space] + L-Serine [cytosol]
   Genes: SLC1A5
   Evidence: PMID 14530974
   Note: SAB  see Kanai and Hediger 2004 (2003), PMID 14530974

664. Amino Acid-Polyamine-Organocation (Apc) Tcdb:2.A.3.8.1
   L-Glutamine [extracellular space] + L-Tryptophan [cytosol] <=> L-Glutamine [cytosol] + L-Tryptophan [extracellular space]
   Genes: SLC7A5
   Evidence: PMID 14770309, 14770310

665. L-Threonine/L-Glutamine Na-Dependent Exchange (Thr-L In)
   Sodium [extracellular space] + L-Glutamine [cytosol] + L-Threonine [extracellular space] => Sodium [cytosol] + L-Glutamine [extracellular space] + L-Threonine [cytosol]
   Genes: SLC1A5
   Evidence: PMID 14530974
   Note: SAB  see Kanai and Hediger 2004 (2003), PMID 14530974

666. Amino Acid-Polyamine-Organocation (Apc) Tcdb:2.A.3.8.1
   L-Glutamine [extracellular space] + L-Phenylalanine [cytosol] <=> L-Glutamine [cytosol] + L-Phenylalanine [extracellular space]
   Genes: SLC7A5
   Evidence: PMID 14770309, 14770310

667. Amino Acid-Polyamine-Organocation (Apc) Tcdb:2.A.3.8.1
   L-Glutamine [extracellular space] + L-Tyrosine [cytosol] <=> L-Glutamine [cytosol] + L-Tyrosine [extracellular space]
   Genes: SLC7A5
   Evidence: PMID 14770309, 14770310

668. Amino Acid-Polyamine-Organocation (Apc) Tcdb:2.A.3.8.1
   L-Glutamine [extracellular space] + L-Leucine [cytosol] <=> L-Glutamine [cytosol] + L-Leucine [extracellular space]
   Genes: SLC7A5
   Evidence: PMID 14770309, 14770310

669. Amino Acid-Polyamine-Organocation (Apc) Tcdb:2.A.3.8.1
   L-Glutamine [extracellular space] + L-Proline [cytosol] <=> L-Glutamine [cytosol] + L-Proline [extracellular space]
   Genes: SLC7A5
   Evidence: PMID 14770309, 14770310

670. Amino Acid-Polyamine-Organocation (Apc) Tcdb:2.A.3.8.1
   L-Glutamine [extracellular space] + L-Valine [cytosol] <=> L-Glutamine [cytosol] + L-Valine [extracellular space]
   Genes: SLC7A5
   Evidence: PMID 14770309, 14770310

671. Amino Acid-Polyamine-Organocation (Apc) Tcdb:2.A.3.8.1
   L-Glutamine [extracellular space] + L-Homoserine [cytosol] <=> L-Glutamine [cytosol] + L-Homoserine [extracellular space]
   Genes: SLC7A5
   Evidence: PMID 14770309, 14770310

672. Amino Acid-Polyamine-Organocation (Apc) Tcdb:2.A.3.8.1
   L-Glutamine [extracellular space] + L-Isoleucine [cytosol] <=> L-Glutamine [cytosol] + L-Isoleucine [extracellular space]
   Genes: SLC7A5
   Evidence: PMID 14770309, 14770310

673. Y+Lat2 Utilized Transport
   Sodium [extracellular space] + L-Glutamine [cytosol] + Glycine [extracellular space] => Sodium [cytosol] + L-Glutamine [extracellular space] + Glycine [cytosol]
   Genes: SLC7A6
   Evidence: PMID 14770309, 14770310

674. Y+Lat2 Utilized Transport
   Sodium [extracellular space] + L-Glutamine [extracellular space] + Glycine [cytosol] => Sodium [cytosol] + L-Glutamine [cytosol] + Glycine [extracellular space]
   Genes: SLC7A6
   Evidence: PMID 14770309, 14770310

675. Y+Lat2 Utilized Transport
   Sodium [extracellular space] + L-Glutamine [cytosol] + L-Methionine [extracellular space] => Sodium [cytosol] + L-Glutamine [extracellular space] + L-Methionine [cytosol]
   Genes: SLC7A6
   Evidence: PMID 14770309, 14770310

676. Y+Lat2 Utilized Transport
   Sodium [extracellular space] + L-Glutamine [extracellular space] + L-Methionine [cytosol] => Sodium [cytosol] + L-Glutamine [cytosol] + L-Methionine [extracellular space]
   Genes: SLC7A6
   Evidence: PMID 14770309, 14770310

677. Y+Lat2 Utilized Transport
   Sodium [extracellular space] + L-Glutamine [cytosol] + L-Tryptophan [extracellular space] => Sodium [cytosol] + L-Glutamine [extracellular space] + L-Tryptophan [cytosol]
   Genes: SLC7A6
   Evidence: PMID 14770309, 14770310

678. Y+Lat2 Utilized Transport
   Sodium [extracellular space] + L-Glutamine [extracellular space] + L-Tryptophan [cytosol] => Sodium [cytosol] + L-Glutamine [cytosol] + L-Tryptophan [extracellular space]
   Genes: SLC7A6
   Evidence: PMID 14770309, 14770310

679. Y+Lat2 Utilized Transport
   Sodium [extracellular space] + L-Glutamine [cytosol] + L-Phenylalanine [extracellular space] => Sodium [cytosol] + L-Glutamine [extracellular space] + L-Phenylalanine [cytosol]
   Genes: SLC7A6
   Evidence: PMID 14770309, 14770310

680. Y+Lat2 Utilized Transport
   Sodium [extracellular space] + L-Glutamine [extracellular space] + L-Phenylalanine [cytosol] => Sodium [cytosol] + L-Glutamine [cytosol] + L-Phenylalanine [extracellular space]
   Genes: SLC7A6
   Evidence: PMID 14770309, 14770310

681. Y+Lat2 Utilized Transport
   Sodium [extracellular space] + L-Glutamine [cytosol] + L-Tyrosine [extracellular space] => Sodium [cytosol] + L-Glutamine [extracellular space] + L-Tyrosine [cytosol]
   Genes: SLC7A6
   Evidence: PMID 14770309, 14770310

682. Y+Lat2 Utilized Transport
   Sodium [extracellular space] + L-Glutamine [extracellular space] + L-Tyrosine [cytosol] => Sodium [cytosol] + L-Glutamine [cytosol] + L-Tyrosine [extracellular space]
   Genes: SLC7A6
   Evidence: PMID 14770309, 14770310

683. Y+Lat2 Utilized Transport
   Sodium [extracellular space] + L-Glutamine [cytosol] + L-Leucine [extracellular space] => Sodium [cytosol] + L-Glutamine [extracellular space] + L-Leucine [cytosol]
   Genes: SLC7A6
   Evidence: PMID 14770309, 14770310

684. Y+Lat2 Utilized Transport
   Sodium [extracellular space] + L-Glutamine [extracellular space] + L-Leucine [cytosol] => Sodium [cytosol] + L-Glutamine [cytosol] + L-Leucine [extracellular space]
   Genes: SLC7A6
   Evidence: PMID 14770309, 14770310

685. Y+Lat2 Utilized Transport
   Sodium [extracellular space] + L-Glutamine [cytosol] + L-Proline [extracellular space] => Sodium [cytosol] + L-Glutamine [extracellular space] + L-Proline [cytosol]
   Genes: SLC7A6
   Evidence: PMID 14770309, 14770310

686. Y+Lat2 Utilized Transport
   Sodium [extracellular space] + L-Glutamine [extracellular space] + L-Proline [cytosol] => Sodium [cytosol] + L-Glutamine [cytosol] + L-Proline [extracellular space]
   Genes: SLC7A6
   Evidence: PMID 14770309, 14770310

687. Y+Lat2 Utilized Transport
   Sodium [extracellular space] + L-Glutamine [cytosol] + L-Valine [extracellular space] => Sodium [cytosol] + L-Glutamine [extracellular space] + L-Valine [cytosol]
   Genes: SLC7A6
   Evidence: PMID 14770309, 14770310

688. Y+Lat2 Utilized Transport
   Sodium [extracellular space] + L-Glutamine [extracellular space] + L-Valine [cytosol] => Sodium [cytosol] + L-Glutamine [cytosol] + L-Valine [extracellular space]
   Genes: SLC7A6
   Evidence: PMID 14770309, 14770310

689. Y+Lat2 Utilized Transport
   Sodium [extracellular space] + L-Glutamine [cytosol] + L-Homoserine [extracellular space] => Sodium [cytosol] + L-Glutamine [extracellular space] + L-Homoserine [cytosol]
   Genes: SLC7A6
   Evidence: PMID 14770309, 14770310

690. Y+Lat2 Utilized Transport
   Sodium [extracellular space] + L-Glutamine [extracellular space] + L-Homoserine [cytosol] => Sodium [cytosol] + L-Glutamine [cytosol] + L-Homoserine [extracellular space]
   Genes: SLC7A6
   Evidence: PMID 14770309, 14770310

691. Y+Lat2 Utilized Transport
   Sodium [extracellular space] + L-Glutamine [cytosol] + L-Isoleucine [extracellular space] => Sodium [cytosol] + L-Glutamine [extracellular space] + L-Isoleucine [cytosol]
   Genes: SLC7A6
   Evidence: PMID 14770309, 14770310